Cell type: Epidermis, leaf
Species: Arabidopsis thaliana
Database: GreenCells
Tissue: leaf

Markers from single-cell data (lncRNA) (50):
- STRG.14149
- ATHA_LNC000102
- STRG.2890
- STRG.10968
- STRG.5933
- ATHA_LNC000642
- ATHA_LNC000167
- ATHA_LNC000415
- AT3G06355 (ncRNA)
- ATHA_LNC000532
- AT5G03115 (ncRNA)
- STRG.9967
- STRG.11020
- AT1G29357 (ncRNA)
- AT1G25098 (ncRNA)
- STRG.10384
- AT1G04047 (ncRNA)
- STRG.14766
- AT2G47895 (ncRNA)
- STRG.13682
- STRG.5095
- ATHA_LNC000689
- STRG.6642
- STRG.21711
- ATHA_LNC000724
- ATHA_LNC000730
- STRG.8298
- ATHA_LNC000385
- ATHA_LNC000320
- ATHA_LNC000035
- STRG.16689
- ATHA_LNC000030
- AT2G21187 (ncRNA)
- AT3G46668 (ncRNA)
- AT4G36052 (ncRNA)
- STRG.7041
- STRG.17179
- STRG.12999
- ATHA_LNC000568
- STRG.12441
- STRG.18497
- ATHA_LNC000173
- AT1G67365 (ncRNA)
- ATHA_LNC000460
- ATHA_LNC000685
- STRG.9278
- AT2G35945 (ncRNA)
- STRG.2972
- STRG.17604
- AT1G07728 (ncRNA)
